VFA1 (SGD:S000000930)
GO-CAM causal activity model. Organism: Saccharomyces cerevisiae S288C.

Annotated activities:
- VFA1 has ATPase activator activity [direct assay: PMID 24567329]
- VFA1 acts in vacuolar transport [mutant phenotype: PMID 21777356]
- VFA1 has zinc ion binding [automatically integrated combinatorial: PMID 30358795]
Other statements:
- VFA1 (located in cytoplasm) [direct assay: PMID 21777356]
- VFA1 (located in endosome) [direct assay: PMID 21777356]